References for The Azobenzene-photoswitch-regulated RegX3 (Tris-thiourea transporter) (AP-RegX3) Family (TC 1.D.283)
============================================================

Sarangi, A., B.S. Das, I. Pahuja, S. Ojha, V. Singh, S. Giri, A. Bhaskar, and D. Bhattacharya. (2024). Ajoene: a natural compound with enhanced antimycobacterial and antibiofilm properties mediated by efflux pump modulation and ROS generation against M. Smegmatis. Arch. Microbiol. 206: 453.